Curated chemical-gene interactions, Comparative Toxicogenomics Database
Organism: Mus musculus

Interactions in context:
- the compound inhibits the reaction [tcdA protein, Clostridium difficile results in increased expression of CCL2 mRNA] (PMID 16920976)
- the compound inhibits the reaction [tcdA protein, Clostridium difficile results in increased expression of CXCL1 mRNA] (PMID 16920976)

Compound: astressin-2B (MeSH C528574)
